mlo protein
KEGG ortholog K08472
Symbol: MLO

Functional classification
* KEGG Orthology (KO) > Brite Hierarchies > Protein families: signaling and cellular processes > G protein-coupled receptors
* G protein-coupled receptors > Others > Others > Plant Mlo receptors

Genes in model organisms
* Arabidopsis thaliana (thale cress): MLO4, MLO2, MLO14, MLO9, MLO6, MLO7, MLO8, MLO5, MLO12, MLO15, MLO3, MLO1, MLO13, MLO11, MLO10
* Oryza sativa japonica (Japanese rice): 4324900, 4328620, 4331493, 4337430, 4341067, 4349258, 9267607, 9268698, 9270374, 9270417

Cross-references
* TC: 9.B.197.1

References
* Devoto A et al. Molecular phylogeny and evolution of the plant-specific seven-transmembrane MLO family. J Mol Evol 56:77-88 (2003) doi:10.1007/s00239-002-2382-5
